glucosylglycerate biosynthesis II

Organisms with evidence: Petrotoga mobilis, Persephonella marina
Source: MetaCyc

Steps:
1. ADP-α-D-glucose + (R)-glycerate => 2-O-(α-D-glucopyranosyl)-D-glycerate + ADP + H+ (EC 2.4.1.268; RXN-12028)
   enzyme: glucosylglycerate synthase [Petrotoga mobilis], encoded by ggs (Pmob_0071); inhibited by Zn2+
   enzyme: glucosylglycerate synthase [Persephonella marina], encoded by ggs (C0QRQ1); cofactors: Mg2+

Genes (1): ggs

Identifier: PWY-6685
Pathway class: Glucosylglycerate Biosynthesis
Expected taxonomic range: Bacteria
